A glycan

Properties
Composition: (GlcNAc)1 (Gro)2 (ManNAc)1 (P)2 (PP-Und)1

Pathways
Teichoic acid biosynthesis (map00552)

Name of this glycan: (GlcNAc)1 (Gro)2 (ManNAc)1 (P)2 (PP-Und)1
KEGG glycan G13172

Comment
Same as: C21502

References
Brown S et al. A revised pathway proposed for Staphylococcus aureus wall teichoic acid biosynthesis based on in vitro reconstitution of the intracellular steps. Chem Biol 15:12-21 (2008) PMID:18215769
Brown S et al. Staphylococcus aureus and Bacillus subtilis W23 make polyribitol wall teichoic acids using different enzymatic pathways. Chem Biol 17:1101-10 (2010) PMID:21035733
